MNXR149440: asparaginase

Reaction: NH4(+) (MNXM729302) + Carboxylate (MNXM739615) = Amide (MNXM94421) + H2O (WATER)
Not balanced or not checked.
Compounds:
- NH4(+) (MNXM729302; chebi:28938), H4N, charge 1, SMILES [H][N+]([H])([H])[H]
- Carboxylate (MNXM739615; keggC:C00060), CO2*, charge -1, SMILES [*]C(=O)[O-]
- Amide (MNXM94421; keggC:C00241), CH2NO*, charge 0, SMILES [*]C(N)=O
- H2O (WATER; mnx:WATER), H2O, charge 0, SMILES [H]O[H]
EC numbers: 3.5.1.1 (asparaginase); 3.5.1.2 (glutaminase); 3.5.1.3 (omega-amidase); 3.5.1.4 (amidase)

The same reaction in each source database:
- KEGG R06134: Amide + H2O <=> Carboxylate + Ammonia
